emilin3a (ZFIN:ZDB-GENE-080612-2)
GO-CAM causal activity model. Organism: Danio rerio.

Annotated activities:
- emilin3a acts causally upstream of or within notochord morphogenesis [PMID 24131633]
- emilin3a acts causally upstream of or within regulation of smoothened signaling pathway [PMID 24131633]
- emilin3a acts causally upstream of or within muscle cell development [PMID 24131633]